Complex: IFI16-H2B-BRCA1 complex
Species: Homo sapiens
Database: CORUM
Description: During infection with Kaposi's sarcoma-associated herpesvirus, nuclear H2B associates with IFI16 and BRCA1, translocates to the cytoplasm and associates with cGAS-STING leading to TBK1- and IRF3-dependent IFN-beta production. Since the authors did not specify H2B, we used Histone H2B type 1-C/E/F/G/I.
Functions: nucleus; cytoplasm; positive regulation of type I interferon production; positive regulation of interferon-beta production; innate immune response; positive regulation of DNA-templated transcription; defense response to virus; response to dsDNA
Cell line: HMVEC-d cells
Purification: anti bait coimmunoprecipitation
Reference: PMID 27764250

Subunits (3):
- IFI16 (interferon gamma inducible protein 16): Gamma-interferon-inducible protein 16
- BRCA1 (BRCA1 DNA repair associated): Breast cancer type 1 susceptibility protein
- H2BC26 (H2B clustered histone 26): Histone H2B type 3-B
